MAPK13: innate immunity interactions
Curated in InnateDB. Organism: Homo sapiens.

APP physically associates with MAPK13 (physical association). protein array, PMID 21832049